A biochemical reaction

## Equation
ATP + Acarbose <=> ADP + Acarbose 7IV-phosphate

## Compounds
* ATP (C00002, C10H16N5O13P3)
* ADP (C00008, C10H15N5O10P2)
* Acarbose (C06802, C25H43NO18)
* Acarbose 7IV-phosphate (C21156, C25H44NO21P)

## Substrate-product pairs
* ATP / ADP (RC00002)
* Acarbose / Acarbose 7IV-phosphate (RC00017)

## Pathways
* Acarbose and validamycin biosynthesis (map00525)
* Biosynthesis of secondary metabolites (map01110)

Name of this reaction: ATP:acarbose 7IV-phosphotransferase
KEGG reaction R11184

## Enzymes
* acarbose 7IV-phosphotransferase (EC 2.7.1.187)

## Orthologs
* acarbose 7IV-phosphotransferase (acbK, K19978)

## Cross-references
* RHEA: 45127
